Coenzyme F420 biosynthesis in Methanosphaera stadtmanae (strain ATCC 43021 / DSM 3091 / JCM 11832 / MCB-3)

Class: Cofactor biosynthesis

Member: 2-amino-5-formylamino-6-ribosylaminopyrimidin-4(3H)-one 5'-monophosphate deformylase, gene arfB (Msp_1177), UniProt Q2NF45, EC 3.5.1.102
  2-amino-5-formylamino-6-(5-phospho-D-ribosylamino)pyrimidin-4(3H)-one + H2O = 2,5-diamino-6-(1-D-ribosylamino)pyrimidin-4(3H)-one 5'-phosphate + formate + H(+) [RHEA:27282]
  Cofactors: Fe(2+), Zn(2+)
  Function: Catalyzes the hydrolysis of the formamide of 2-amino-5-formylamino-6-ribosylamino-4(3H)-pyrimidinone 5'-monophosphate (FAPy) to form 2,5-diamino-6-ribosylamino-4(3H)-pyrimidinone 5'-phosphate (APy).
  Evidence for the pathway: by sequence model
Member: 2-phospho-L-lactate guanylyltransferase, gene cofC (Msp_1006), UniProt Q2NFK9, EC 2.7.7.68
  (2S)-2-phospholactate + GTP + H(+) = (2S)-lactyl-2-diphospho-5'-guanosine + diphosphate [RHEA:63424]
  Function: Guanylyltransferase that catalyzes the activation of (2S)-2-phospholactate (2-PL) as (2S)-lactyl-2-diphospho-5'-guanosine, via the condensation of 2-PL with GTP. It is involved in the biosynthesis of coenzyme F420, a hydride carrier cofactor.
  Evidence for the pathway: by sequence model
